bepafant
Rattus norvegicus, Comparative Toxicogenomics Database, MeSH C063964

Interactions in context:
- bepafant inhibits the reaction [Platelet Activating Factor results in increased expression of PTAFR mRNA] (PMID 9065783)
